# Sulfite + 3 NADH + 3 H+ <=> Hydrogen sulfide + 3 NAD+ + 3 H2O
KEGG reaction R10146

[Equation]
Sulfite + 3 NADH + 3 H+ <=> Hydrogen sulfide + 3 NAD+ + 3 H2O

[Compounds]
* H2O (C00001, H2O)
* NAD+ (C00003, C21H28N7O14P2)
* NADH (C00004, C21H29N7O14P2)
* H+ (C00080, H)
* Sulfite (C00094, H2SO3)
* Hydrogen sulfide (C00283, H2S)

[Substrate-product pairs]
* NAD+ / NADH (RC00001)
* Sulfite / Hydrogen sulfide (RC00065)

[Pathways]
* Sulfur metabolism (map00920)
* Metabolic pathways (map01100)
* Microbial metabolism in diverse environments (map01120)

[Orthologs]
* anaerobic sulfite reductase subunit C (asrC, K00385)
* anaerobic sulfite reductase subunit A (asrA, K16950)
* anaerobic sulfite reductase subunit B (asrB, K16951)

[Comment]
* anaerobic sulfite reductase

[Cross-references]
* RHEA: 55319
